Fis1 (MGI:MGI:1913687)
Organism: Mus musculus
Type: Gene Ontology causal activity model

Annotated activities:
- Fis1 acts causally upstream of or within mitochondrion organization [sequence orthology: PMID 21149567]
Other statements:
- Fis1 (located in mitochondrion (part of brain)) [high throughput direct assay: PMID 14651853]
- Fis1 (located in mitochondrion (part of heart)) [high throughput direct assay: PMID 14651853]
- Fis1 (located in mitochondrion (part of liver)) [high throughput direct assay: PMID 14651853]
- Fis1 (located in mitochondrion (part of metanephros)) [high throughput direct assay: PMID 14651853]
- Fis1 (located in mitochondrion) [direct assay: PMID 17035996]